BioModels BIOMD0000001040: Kurlovics2021 - Metformin partitioning from plasma to RBC,  single coefficient

Organism: Homo sapiens
Publication: PMID 34309806, doi:10.1007/s40262-021-01058-2
Annotated as: GO:0015893

This model is a supplementary material of a manuscript
"Diffusion driven metformin exchange transport rates between plasma and red blood cells" by Janis Kurlovics, Darta Maija Zake, Linda Zaharenko, Kristaps Berzins, Janis Klovins, Egils Stalidzans
The setting of the model correspond to Fig.2 for the case with a single coefficient for experimental values of average concentration curve.
Parameter estimation can be executed using experimental data file "average_exp_data.txt".
A=B if metformin concentration is 0 at t=0.

Compartments: RBC (size 2198) BTO:0000424

Species
- Mrbc: initial 0; BTO:0000424

Reactions
1. Vout: Mrbc => (nothing)
   rate = RBC * Kin * Mrbc
   GO:0015893
2. Vin: (nothing) => Mrbc
   rate = RBC * Diffusion_to_RBC(Kin, Mpl)
   GO:0015893

Rules and equations
- B = ModelValue_1
- Mpl = ModelValue_1 * exp(ModelValue_5 * time) - ModelValue_2 * exp(ModelValue_3 * time)
- Summary_flux_to_RBC = Vin - Vout

Functions
- Diffusion_to_RBC(k, x) = k * x

Parameters
A = 1382.06; d = -0.783007; Kin (K) = 0.0445313; c = -0.215609; ModelValue_1 (Initial for A) = 1382.06; ModelValue_2 (Initial for B) = 1382.06; ModelValue_5 (Initial for c) = -0.215609; ModelValue_3 (Initial for d) = -0.783007

Initial assignments
- ModelValue_1 = A
- ModelValue_2 = B
- ModelValue_5 = c
- ModelValue_3 = d